MBP (Homo sapiens): relations recorded in PhosphoSitePlus

MBP has its phosphorylation controlled by MAPK1 [PMID 1939237, 20886841, 24719451, 27251275]; MAPK3 [PMID 1939237, 20886841, 24719451, 27251275]; PRKD1 [PMID 17939756].